MNXR118858: NAD(P)H oxidase (H2O-forming)

Reaction: 2 NAD(P) (MNXM137) + 2 H2O (WATER) = 2 NAD(P)H (MNXM162231) + O2 (MNXM735438)
Not balanced or not checked.
Compounds:
- NAD(P) (MNXM137; metacycM:NAD-P-OR-NOP), C21H25N7O14P2*, charge -1, SMILES [*]O[C@@H]1[C@H](O)[C@@H](COP(=O)([O-])OP(=O)([O-])OC[C@H]2O[C@@H]([N+]3=CC=CC(C(N)=O)=C3)[C@H](O)[C@@H]2O)O[C@H]1N1C=NC2=C(N)N=CN=C21
- H2O (WATER; mnx:WATER), H2O, charge 0, SMILES [H]O[H]
- NAD(P)H (MNXM162231; metacycM:NADH-P-OR-NOP), C21H26N7O14P2*, charge -2, SMILES [*]O[C@@H]1[C@H](O)[C@@H](COP(=O)([O-])OP(=O)([O-])OC[C@H]2O[C@@H](N3C=CCC(C(N)=O)=C3)[C@H](O)[C@@H]2O)O[C@H]1N1C=NC2=C1N=CN=C2N
- O2 (MNXM735438; chebi:15379), O2, charge 0, SMILES O=O
EC numbers: 1.6.3.2 (NAD(P)H oxidase (H2O-forming))

The same reaction in each source database:
- MetaCyc RXN-14690: 2 NAD(P)H + 2 H+ + dioxygen => 2 NAD(P)+ + 2 H2O
- ModelSEED rxn45151: O2 + 2 H+ + 2 NADH-P-OR-NOP = 2 H2O + 2 NAD-P-OR-NOP
